One subsystem of OptFlux repository model iMA871, a genome-scale metabolic model of an organism that the file does not name: 3 reactions and 3 genes.

1. Oxalate decarboxylase, EC 4.1.1.2
   Oxalate_C2H2O4 -> CO2_CO2 + Formate_CH2O2  (extracellular)
   Genes: g214686

2. Oxaloacetate acetylhydrolase (oahA), EC 3.7.1.1
   H2O_H2O + Oxaloacetate_C4H4O5 -> Oxalate_C2H2O4 + Acetate_C2H4O2  (cytoplasm)
   Genes: g57241

3. Oxalate decarboxylase, EC 4.1.1.2
   Oxalate_C2H2O4 -> Formate_CH2O2 + CO2_CO2  (cytoplasm)
   Genes: g182700

Subsystem: Oxalic acid